Organism: not recorded

## Reactions catalysed
Chenodeoxycholoyl-CoA + Taurine => Taurochenodesoxycholic acid
Chenodeoxycholoyl-CoA + Glycine => Chenodeoxycholic acid glycine conjugate + Glycocholic acid
Choloyl-CoA + Taurine => Taurocholic acid + Coenzyme A
Choloyl-CoA + Glycine => Glycocholic acid + Coenzyme A

Enzyme or complex: Bile acid-CoA:amino acid N-acyltransferase (Uncharacterized protein, LOC530653, UniProt F1MBX4)